Pathway figure: Exploring Regulatory Mechanisms of Atrial Myocyte Hypertrophy of Mitral Regurgitation through Gene Expression Profiling Analysis: Role of NFAT in Cardiac Hypertrophy
Paper: Exploring Regulatory Mechanisms of Atrial Myocyte Hypertrophy of Mitral Regurgitation through Gene Expression Profiling Analysis: Role of NFAT in Cardiac Hypertrophy. Tzu-Hao Chang, et al. PLoS One. 2016;11(12):e0166791. PMC5131988, Fig 3
Text mining of the figure suggests these Homo sapiens genes: CTF1, LIF, SRC, NACA2, CABIN1, GSK3B, PPP3R1, PPP3CB, GATA4, HAND1

Caption: . The “Role of NFAT in cardiac hypertrophy” pathway.
